Data on one enzyme class from the literature (BRENDA) (part 1 of 2)
Reaction: (R)-pantoate + NADP+ = 2-dehydropantoate + NADPH + H+
Reaction and mechanism in Escherichia coli: (R)-pantoate + NADP+ = 2-dehydropantoate + NADPH + H+ (molecular catalytic mechanism, substrate and cofactor binding, Asn98, Glu256, and Lys176 are essential, overview) [Lobley 2005]; (R)-pantoate + NADP+ = 2-dehydropantoate + NADPH + H+ (protein-ligand interactions, overview) [Ciulli 2006]
Natural substrates and products in Escherichia coli: ketopantoate + NADPH -> pantoate + NADP+ [Frodyma 1998]; alpha-ketopantoate + NADPH <=> D-pantoate + NADP+ (pantothenate/coenzyme A biosynthetic pathway) [Zheng 2000a]; ketopantoate + NADPH -> pantoate + NADP+ (pantothenate biosynthetic pathway) [Matak-Vinkovic 2001]; 2-oxopantoate + NADPH -> (R)-pantoate + NADP+ (part of the pantothenate biosynthesis) [Zheng 2003]; ketopantoate + NADPH <=> pantoate + NADP+ (the enzyme is involved in pantothenate, i.e. vitamin B5, biosynthesis, which is a precursor for CoA) [Ciulli 2005, Lobley 2005, Ciulli 2006]; 2-dehydropantoate + NADPH -> (R)-pantoate + NADP+ (the enzyme is involved in the biosynthesis of pantothenate, i.e. vitamin B5) [Ciulli 2007a]; 2-dehydropantoate + NADPH <=> (R)-pantoate + NADP+ (an essential step for the biosynthesis of pantothenate, i.e. vitamin B5) [Ciulli 2007b]; 2-dehydropantoate + NADPH + H+ -> (R)-pantoate + NADP+ [Zhang 2019]
Substrates and products in Escherichia coli: ketopantoic acid + NADPH -> pantoic acid + NADP+ (B-specific) [Wilken 1975]; ketopantoate + ? -> pantothenate + ? [Elischewski 1999]; ketopantoic acid + NADPH -> pantoic acid + NADP+ [Frodyma 1998]; alpha-ketopantoate + NADPH <=> D-pantoate + NADP+ (B-specific) [Zheng 2000a]; alpha-ketopantoate + NADPH <=> D-pantoate + NADP+ [Zheng 2000b]; no activity for double mutant K176A/E256A [Zheng 2000b]; 2-oxoisovalerate + NADPH <=> 2-hydroxyvalerate + NADP+ (low activity) [Zheng 2003]; 2-oxopantoate + 3'-NADPH <=> (R)-pantoate + 3'-NADP+ [Zheng 2003]; 2-oxopantoate + alpha-NADPH <=> (R)-pantoate + alpha-NADP+ [Zheng 2003]; 2-oxopantoate + beta-NADPH <=> (R)-pantoate + beta-NADP+ (highly specific for) [Zheng 2003]; 2-oxopantoate + thio-NADPH <=> (R)-pantoate + thio-NADP+ [Zheng 2003]; 3-methyl-2-oxo-n-valerate + NADPH <=> 2-hydroxy-3-methyl-n-valerate + NADP+ (low activity) [Zheng 2003]; ketopantoate + NADPH <=> pantoate + NADP+ (the 4-proS hydrogen is transferred from NADPH to ketopantoate to form pantoate and NADP+, ligand binding analysis by NMR spectroscopy) [Ciulli 2005]; ketopantoate + NADPH <=> pantoate + NADP+ (substrate binding structure and thermodynamics) [Lobley 2005]; ketopantoate + NADPH <=> pantoate + NADP+ [Ciulli 2006]; 2-dehydropantoate + NADPH -> (R)-pantoate + NADP+ [Ciulli 2007a]; complex formation of 2'-monophosphoadenosine 5'-diphosphoribose upon incubation of NADPH at pH 5.0, structure analysis, overview [Ciulli 2007a]; 2-dehydropantoate + NADPH <=> (R)-pantoate + NADP+ (substrate and product binding structures, hinge bending between the N- and C-terminal domains is observed, which triggers the switch of the essential Lys176 to form a key hydrogen bond with the C2 hydroxyl of pantoate, pantoate forms additional interactions with conserved residues Ser244, Asn98, and Asn180 and with two conservatively varied residues, Asn194 and Asn241, overview) [Ciulli 2007b]; conformational changes can occur upon substrate binding in the hinge region leading to partial closure of the cleft between the domains. Such motions may be present to some degree in the apo form [Headey 2008]
Cofactors in Escherichia coli: NADPH (B-specific hydrogen transfer) [Wilken 1975]; NADPH [Frodyma 1998, Zheng 2000a, Zheng 2000b, Matak-Vinkovic 2001, Ciulli 2007b, Zhang 2019]; NADP+ [Zheng 2000a, Zheng 2000b, Ciulli 2007b]; 3'-NADPH [Zheng 2003]; alpha-NADPH [Zheng 2003]; beta-NADPH (preference for beta-NADPH as cofactor) [Zheng 2003]; thio-NADPH [Zheng 2003]; NADP+ (cofactor binding structure and thermodynamics) [Ciulli 2005]; NADPH (cofactor binding structure and thermodynamics) [Ciulli 2005, Lobley 2005]; NADP+ (cofactor binding structure and thermodynamics, the cofactor is bound in the active site cleft between the N-terminal Rossmann-fold domain and the C-terminal alpha-helical domain) [Lobley 2005]; NAD+/NADH are poor cofactors [Ciulli 2006]; NADP+ (protein-ligand interaction determination and analysis) [Ciulli 2006]; NADPH (protein-ligand interaction determination and analysis) [Ciulli 2006]; NADP+ (dependent on, binding structure of 2'-monophosphoadenosine 5'-diphosphoribose, a fragment of NADP+ that lacks the nicotinamide ring, bound at the enzyme active site in the opposite orientation to that observed for NADP+, with the adenine ring occupying the lipophilic nicotinamide pocket, binding structure, overview) [Ciulli 2007a]
Metals and ions in Escherichia coli: does not require Mg2+, independent of divalent metal ions [Zheng 2000a, Matak-Vinkovic 2001]
Activators (+) in Escherichia coli: bromoethylamine (activation of enzyme from K176C mutant) [Zheng 2000b]; ethylamine (activation of enzyme from K176A mutant) [Zheng 2000b]; formate (E256A mutant activity greatly increased, twice as high at pH 7.2 as at pH 5.9) [Zheng 2000b]; methylamine (activation of enzyme from K176A mutant) [Zheng 2000b]; Propylamine (activation of enzyme from K176A mutant) [Zheng 2000b]
Inhibitors (-) in Escherichia coli: NADP+ (competitive versus NADPH, noncompetitive versus ketopantoate) [Zheng 2000a]; Pantoate (noncompetitive versus ketopantoate and NADPH) [Zheng 2000a]; ligand bindig modelling for inhibitor design [Ciulli 2005]; 2'-phospho-ADP-ribose (competitive) [Ciulli 2006]; 2'-phospho-AMP (competitive) [Ciulli 2006]; ADP (competitive) [Ciulli 2006]; AMP (competitive) [Ciulli 2006]; ATP (noncompetitive) [Ciulli 2006]; protein-ligand interaction determination and analysis [Ciulli 2006]; phosphate (competitive) [Ciulli 2006]
Ki in Escherichia coli: 0.2 mM for 2'-phospho-ADP-ribose (pH 7.6) [Ciulli 2006]; 0.24 mM for 2'-phospho-AMP (pH 7.6) [Ciulli 2006]; 0.61 mM for ATP (pH 7.6) [Ciulli 2006]; 1.05 mM for ADP (pH 7.6) [Ciulli 2006]; 6.3 mM for AMP (pH 7.6) [Ciulli 2006]; 27 mM for phosphate (pH 7.6) [Ciulli 2006]
KM in Escherichia coli: 0.004 mM for NADPH (+/-0.0004) [Zheng 2000a, Zheng 2000b]; 0.007 mM for NADP+ (+/-0.002) [Zheng 2000a]; 0.12 mM for ketopantoate (+/-0.008) [Zheng 2000a, Zheng 2000b]; 0.26 mM for Pantoate (+/-0.04) [Zheng 2000a]; 0.002 mM for NADPH (+/-0.0003, mutant E256A) [Zheng 2000b]; 0.0029 mM for NADPH (+/-0.0006, mutant E256D) [Zheng 2000b]; 0.0038 mM for NADPH (+/-0.0003, mutant K176C, alkylated) [Zheng 2000b]; 0.0066 mM for NADPH (+/-0.0016, mutant K176C) [Zheng 2000b]; 0.016 mM for NADPH (+/-0.003, mutant K176A) [Zheng 2000b]; 0.038 mM for ketopantoate (+/-0.009, mutant K176C, alkylated) [Zheng 2000b]; 0.07 mM for ketopantoate (+/-0.01, mutant K176C) [Zheng 2000b]; 0.95 mM for ketopantoate (+/-0.29, mutant E256D) [Zheng 2000b]; 7.5 mM for ketopantoate (+/-2.9, mutant K256A) [Zheng 2000b]; 40 mM for ketopantoate (+/-6, mutant K176A) [Zheng 2000b]; 0.004 mM for NADPH [Matak-Vinkovic 2001]; 0.02 mM for NADPH [Matak-Vinkovic 2001]; 0.06 mM for ketopantoate [Matak-Vinkovic 2001]; 0.12 mM for ketopantoate [Matak-Vinkovic 2001]; steady-state kinetics, pH-dependence of kinetics with different substrates, overview [Zheng 2003]; 0.004 mM for beta-NADPH (pH 7.5, 25°C, recombinant enzyme) [Zheng 2003]; 0.018 mM for thio-NADPH (pH 7.5, 25°C, recombinant enzyme) [Zheng 2003]; 0.036 mM for alpha-NADPH (pH 7.5, 25°C, recombinant enzyme) [Zheng 2003]; 0.075 mM for 3'-NADPH (pH 7.5, 25°C, recombinant enzyme) [Zheng 2003]; 0.12 mM for 2-oxopantoate (pH 7.5, 25°C, recombinant enzyme) [Zheng 2003]; 3.8 mM for 3-methyl-2-oxo-n-valerate (pH 7.5, 25°C, recombinant enzyme) [Zheng 2003]; 8.7 mM for 2-oxoisovalerate (pH 7.5, 25°C, recombinant enzyme) [Zheng 2003]; kinetics and thermodynamics, wild-type enzyme, overview [Lobley 2005]; kinetics and thermodynamics, overview [Ciulli 2006]; kinetics of recombinant wild-type and mutant enzymes, overview [Ciulli 2007b]; 0.007 mM for NADPH (pH 7.5, 27°C, wild-type enzyme) [Ciulli 2007b]; 0.03 mM for 2-dehydropantoate (pH 7.5, 27°C, wild-type enzyme) [Ciulli 2007b]
kcat in Escherichia coli: 8 s-1 for ketopantoate [Matak-Vinkovic 2001]; 40 s-1 for ketopantoate [Matak-Vinkovic 2001]; 25 s-1 for NADPH (pH 7.5, 27°C, wild-type enzyme) [Ciulli 2007b]; 25 s-1 for 2-dehydropantoate (pH 7.5, 27°C, wild-type enzyme) [Ciulli 2007b]
Specific activity in Escherichia coli: 19 µmol/min/mg [Zheng 2000a]; no activity for double mutant K176A/E256A [Zheng 2000b]
Post-translational modification in Escherichia coli: side-chain modification (SeMet substitution) [Matak-Vinkovic 2001]
Variants in Escherichia coli: D248A (site-directed mutagenesis, wild-type activity) [Zheng 2000b]; E210A (site-directed mutagenesis, wild-type activity) [Zheng 2000b]; E240A (site-directed mutagenesis, wild-type activity) [Zheng 2000b]; E256A (site-directed mutagenesis, significant reduction in catalytic efficiency of enzyme) [Zheng 2000b]; E256D (wild-type activity) [Zheng 2000b]; K176A (site-directed mutagenesis, significant reduction in catalytic efficiency of enzyme) [Zheng 2000b]; K176A/E256A (double mutant, no activity) [Zheng 2000b]; K176C (wild-type activity) [Zheng 2000b]; K72A (site-directed mutagenesis, wild-type activity) [Zheng 2000b]; Lys176 acts as general acid in ketopantoate reduction and is involved in catalysis and ketopantoate binding, E256A functions in D-pantoate and ketopantoate binding in ketopantoate reductase [Zheng 2000b]; Lys176 and Glu256 important for binding ketopantoate and the catalytic mechanism [Matak-Vinkovic 2001]; D248A (site-directed mutagenesis, unaltered activity compared to the wild-type enzyme, functional complementation of a panE knockout mutant strain) [Lobley 2005]; E210A (site-directed mutagenesis, unaltered activity compared to the wild-type enzyme, functional complementation of a panE knockout mutant strain) [Lobley 2005]; E256A (site-directed mutagenesis, nearly inactive mutant, 2600fold decreased catalytic efficiency, no complementation of a panE knockout mutant strain) [Lobley 2005]; K176A (site-directed mutagenesis, nearly inactive mutant, 78000fold decreased catalytic efficiency, no complementation of a panE knockout mutant strain) [Lobley 2005]; K72A (site-directed mutagenesis, unaltered activity compared to the wild-type enzyme, functional complementation of a panE knockout mutant strain) [Lobley 2005]; N98A (site-directed mutagenesis, nearly inactive mutant, 4000fold reduced catalytic efficiency, no complementation of a panE knockout mutant strain) [Lobley 2005]; S244A (site-directed mutagenesis, unaltered activity compared to the wild-type enzyme, functional complementation of a panE knockout mutant strain) [Lobley 2005]; E256A (site-directed mutagenesis, altered steady-state kinetics of the mutant compared to the wild-type enzyme, overview) [Ciulli 2007b]; K176A (site-directed mutagenesis, altered steady-state kinetics of the mutant compared to the wild-type enzyme, overview) [Ciulli 2007b]; K72A (site-directed mutagenesis, altered steady-state kinetics of the mutant compared to the wild-type enzyme, overview) [Ciulli 2007b]
Variants in Escherichia coli: N98A (site-directed mutagenesis, altered steady-state kinetics of the mutant compared to the wild-type enzyme, overview) [Ciulli 2007b]; R31A (site-directed mutagenesis, altered steady-state kinetics of the mutant compared to the wild-type enzyme, overview) [Ciulli 2007b]; S244A (site-directed mutagenesis, altered steady-state kinetics of the mutant compared to the wild-type enzyme, overview) [Ciulli 2007b]
Subunits in Escherichia coli: monomer [Frodyma 1998, Zheng 2000b]; monomer (1 * 33000 gel filtration, 1 * 33866 elelectrospray mass spectrometry analysis, 1 * 33870 amino acid sequence) [Zheng 2000a]; monomer (1 * 34000) [Matak-Vinkovic 2001]; monomer (1 * 33000, gel filtration) [Matak-Vinkovic 2001]
Molecular weight in Escherichia coli: 33800 Da (calculated from 912 bp coding region) [Elischewski 1999]; 33000 Da (SDS-PAGE, gel filtration) [Zheng 2000a]; 33866 Da (1 * 33000 gel filtration, 1 * 33866 elelectrospray mass spectrometry analysis, 1 * 33870 amino acid sequence) [Zheng 2000a]; 33870 Da (1 * 33000 gel filtration, 1 * 33866 elelectrospray mass spectrometry analysis, 1 * 33870 amino acid sequence) [Zheng 2000a]; 34000 Da (gel filtration) [Zheng 2000a]; 34000 Da [Zheng 2000b, Headey 2008]; 33000 Da (SDS-PAGE) [Matak-Vinkovic 2001]; 34000 Da (1 * 34000) [Matak-Vinkovic 2001]
pH optimum in Escherichia coli: activity decreases with pH increase, reduction of ketopantoic acid [Zheng 2000b]; 7.5 (assay at) [Zheng 2003, Ciulli 2007b]; 7.6 (assay at) [Ciulli 2006]
pH range in Escherichia coli: pH-dependence of kinetics with different substrates, modeling, overview [Zheng 2003]
Temperature optimum in Escherichia coli: 25 °C (assay at) [Zheng 2003]; 27 °C (assay at) [Ciulli 2007b]
Crystal structure in Escherichia coli: prismic crystals, hanging drop vapor-diffusion technique [Matak-Vinkovic 2001]; purified enzyme with bound NADP+, hanging drop vapour diffusion method, 10-15 mg/ml protein at 4°C is mixed with ketopantoate and NADP+ in a ratio of 5:1 and 2:1, respectively, in 0.1 M sodium acetate, pH 4.0-5.0, with 10%2-methyl-2,4-pentanediol, X-ray diffraction structure determination and analysis at 2.1 A resolution, ternary complex modelling [Lobley 2005]; purified recombinant His6-tagged enzyme in complex with 2'-monophosphoadenosine 5'-diphosphoribose, 4°C, 10-15 mg/ml protein with NADPH and pantoate at a final ligand:protein ratio of 2:1 and 5:1, respectively, mixing with 10% 2-methyl-2,4-pentanediol buffered with 0.1 M sodium acetate pH 4.0-5.0, X-ray diffraction structure determination and analysis at 1.95-2.0 A resolution [Ciulli 2007a]; purified recombinant His6-tagged enzyme in complex with NADP+ and pantoate, hanging drop vapor-diffusion technique, 20°C, 15-30 mg/ml protein with 2 mM NADP+ and 10 mM pantoate, 0.002 ml of protein solution is mixed with an equal volume of well solution containing 35% v/v dioxane, cryoprotection with 20% v/v 2-methyl-2,4-pentanediol, X-ray diffraction structure determination and analysis at 2.3 A resolution [Ciulli 2007b]
Cloning in Escherichia coli: expression in Escherichia coli K12 [Elischewski 1999]; expression in Escherichia coli BL21(DE3) [Zheng 2000a, Zheng 2000b, Matak-Vinkovic 2001]; overexpression in strain BL21(DE3) [Zheng 2003]; gene panE, expression of His6-tagged wild-type and mutant enzymes [Lobley 2005]; expression of wild-type and mutant enzymes [Ciulli 2007b]; KPR expressed using a pRSETA vector in Escherichia coli strain BL21(DE3)C41 [Headey 2008]
Purification in Escherichia coli: gel chromatography [Wilken 1975]; anion-exchange chromatography, gel filtration chromatography [Zheng 2000a]; homogeneity in a yield of 20-60 mg from 3-6 g of cells [Zheng 2000b]; FPLC, anion exchange chromatography, gel filtration [Matak-Vinkovic 2001]; native wild-type enzyme by anion exchange and adsorption chromatography, and gel filtration, recombinant His6-tagged enzyme by nickel affinity chromatography [Lobley 2005]; on nickel-nitrilotriacetic acid resin and by gel filtration, more than 98% pure [Headey 2008]
Natural substrates and products in Thermococcus kodakarensis: (R)-pantoate + NAD+ <=> 2-dehydropantoate + NADH + H+ [Tomita 2013]; 2-dehydropantoate + NADH + H+ <=> (R)-pantoate + NAD+ (the TK1968 protein displays reductase activity specific for 2-oxopantoate and prefers NADH as the electron donor, distinct to the bacterial/eukaryotic NADPH-dependent enzymes) [Tomita 2013]; (R)-pantoate + NADP+ <=> 2-dehydropantoate + NADPH + H+ [Aikawa 2016a, Aikawa 2016b]
Substrates and products in Thermococcus kodakarensis: (R)-pantoate + NADP+ <=> 2-dehydropantoate + NADPH + H+ [Tomita 2013]; (S)-pantoate + NAD+ <=> 2-dehydropantoate + NADH + H+ (low activity) [Tomita 2013]; (S)-pantoate + NADP+ <=> 2-dehydropantoate + NADPH + H+ (low activity) [Tomita 2013]; 2-dehydropantoate + NADH + H+ <=> (R)-pantoate + NAD+ [Tomita 2013]; 2-dehydropantoate + NADPH + H+ <=> (R)-pantoate + NADP+ [Tomita 2013]; D-pantoate is much more preferred over L-pantoate in the reduction reaction, suggesting that the enzyme generates D-pantoate from 2-oxopantoate in the oxidation reaction [Tomita 2013]; (R)-pantoate + NADP+ <=> 2-dehydropantoate + NADPH + H+ (substrate binding structure analysis, overview) [Aikawa 2016b]
Cofactors in Thermococcus kodakarensis: NAD+ [Tomita 2013]; NADH (preferred cofactor compared to NADPH) [Tomita 2013]; NADP+ [Tomita 2013, Aikawa 2016a]; NADPH [Tomita 2013]; NADP+ (the binding sites of CoA and NADP+ overlap, explaining the competitive manner of inhibition by CoA, binding structure analysis, overview) [Aikawa 2016b]
Inhibitors (-) in Thermococcus kodakarensis: CoA (strong inhibition, competitive versus NADH, effect on enzyme kinetics, overview) [Tomita 2013]; CoA (feedback inhibition) [Aikawa 2016a]; CoA (feedback inhibition, competitive with NADPH, the binding sites of CoA and NADP+ overlap, explaining the competitive manner of inhibition by CoA, binding structure analysis, overview) [Aikawa 2016b]
Ki in Thermococcus kodakarensis: 0.000042 mM for CoA (recombinant enzyme, pH 6.4, 70°C) [Tomita 2013]
KM in Thermococcus kodakarensis: Michaelis-Menten kinetics in both reaction directions [Tomita 2013]; 0.00135 mM for NADPH (recombinant enzyme, pH 6.4, 70°C) [Tomita 2013]; 0.003 mM for NADH (recombinant enzyme, pH 6.4, 70°C) [Tomita 2013]; 0.006 mM for 2-dehydropantoate (recombinant enzyme, pH 6.4, 70°C) [Tomita 2013]; 0.041 mM for NAD+ (recombinant enzyme, pH 6.4, 70°C) [Tomita 2013]; 0.13 mM for (R)-pantoate (recombinant enzyme, pH 6.4, 70°C) [Tomita 2013]; 2.04 mM for (R)-pantoate (recombinant enzyme, pH 6.4, 70°C) [Tomita 2013]
kcat in Thermococcus kodakarensis: 2.22 s-1 for NADPH (recombinant enzyme, pH 6.4, 70°C) [Tomita 2013]; 2.41 s-1 for NAD+ (recombinant enzyme, pH 6.4, 70°C) [Tomita 2013]; 3.17 s-1 for (R)-pantoate (recombinant enzyme, pH 6.4, 70°C) [Tomita 2013]; 3.8 s-1 for (R)-pantoate (recombinant enzyme, pH 6.4, 70°C) [Tomita 2013]; 19.7 s-1 for NADH (recombinant enzyme, pH 6.4, 70°C) [Tomita 2013]; 23.1 s-1 for 2-dehydropantoate (recombinant enzyme, pH 6.4, 70°C) [Tomita 2013]
kcat/KM in Thermococcus kodakarensis: 2 mM-1 s-1 for (R)-pantoate (recombinant enzyme, pH 6.4, 70°C) [Tomita 2013]; 29 mM-1 s-1 for (R)-pantoate (recombinant enzyme, pH 6.4, 70°C) [Tomita 2013]; 60 mM-1 s-1 for NAD+ (recombinant enzyme, pH 6.4, 70°C) [Tomita 2013]; 2220 mM-1 s-1 for NADPH (recombinant enzyme, pH 6.4, 70°C) [Tomita 2013]; 3830 mM-1 s-1 for 2-dehydropantoate (recombinant enzyme, pH 6.4, 70°C) [Tomita 2013]; 6540 mM-1 s-1 for NADH (recombinant enzyme, pH 6.4, 70°C) [Tomita 2013]
Function in Thermococcus kodakarensis: malfunction (gene disruption of gene TK1968results in a strain with growth defects that are complemented by addition of pantoate) [Tomita 2013]; metabolism (ketopantoate reductase from the hyperthermophilic archaeon Thermococcus kodakarensis catalyses the second step in CoA biosynthesis, the reduction of 2-oxopantoate to pantoate. CoA biosynthesis in the archaeon is regulated by feedback inhibition of enzyme ketopantoate reductase) [Tomita 2013]; physiological function (ketopantoate reductase catalyzes the NAD(P)H-dependent reduction of 2-oxopantoate which is a step in the biosynthesis of coenzyme A) [Aikawa 2016a]; CoA and 2-oxopantoate cooperatively trigger a conformational change from an open form to a closed enzyme form, structure analysis, overview [Aikawa 2016b]; physiological function (ketopantoate reductase (KPR) catalyzes the NAD(P)H-dependent reduction of 2-oxopantoate to pantoate, and is a target of the feedback inhibition by CoA in archaea. Coenzyme A (CoA) plays essential roles in a variety of metabolic pathways in all three domains of life. The biosynthesis pathway of CoA is strictly regulated by feedback inhibition. In bacteria and eukaryotes, pantothenate kinase is the target of feedback inhibition by CoA) [Aikawa 2016b]
Variants in Thermococcus kodakarensis: generation of a gene TK1968 disruption mutant [Tomita 2013]; C84A (site-directed mutagenesis) [Aikawa 2016a]; W129A (site-directed mutagenesis) [Aikawa 2016a]; Y60A (site-directed mutagenesis) [Aikawa 2016a]; C84A (site-directed mutagenesis, crystal structure analysis, overview) [Aikawa 2016b]
Subunits in Thermococcus kodakarensis: homodimer (2 * 34048, sequence calculation, 2 x 30000, about, recombinant enzyme, SDS-PAGE) [Tomita 2013]; dimer (crystal structure analysis) [Aikawa 2016a]; enzyme structure analysis and comparisons, overview [Aikawa 2016b]
Molecular weight in Thermococcus kodakarensis: 34048 Da (2 * 34048, sequence calculation, 2 x 30000, about, recombinant enzyme, SDS-PAGE) [Tomita 2013]; 60000 Da (recombinant enzyme, gel filtration) [Tomita 2013]
pH optimum in Thermococcus kodakarensis: 6.4 (recombinant enzyme) [Tomita 2013]; 6.4 (assay at) [Aikawa 2016a, Aikawa 2016b]
Temperature optimum in Thermococcus kodakarensis: 90 °C (recombinant enzyme) [Tomita 2013]; 70 °C (assay at) [Aikawa 2016a, Aikawa 2016b]
Temperature range in Thermococcus kodakarensis: 50-110 °C (and above, activity range, profile overview) [Tomita 2013]
Thermal stability in Thermococcus kodakarensis: 60-90 °C (purified recombinant enzyme, pH 6.4, completely stable at for at least 24 h) [Tomita 2013]
Crystal structure in Thermococcus kodakarensis: purified recombinant tagged enzyme mutant C84A, hanging drop vapour diffusion method, mixing of 0.001 ml of 10 mg /ml protein in 10 mM Tris-HCl, pH 8.0, 1 mM dithiothreitol, mM NADH, and 1 mM 2-oxopantoate, with 0.001 ml of reservoir solution containing 100 mM sodium acetate, pH 5.5, 10% w/v PEG 3350, 20% v/v 2-propanol, and equilibration against 0.5 ml reservoir solution, at 20°C, 1 week, X-ray diffraction structure determination and analysis at 2.3 A resolution, molecular replacement method for modeling [Aikawa 2016a]; purified enzyme in complex with CoA and 2-oxopantoate, hanging drop vapor diffusion method, mixing of 0.001 ml of 10 mg/ml protein and 1 mM CoA and 1 mM 2-oxopantoate with 0.001 ml of reservoir solution containing 100 mM Na acetate, pH 4.5, 20-25% v/v 2-methyl-2,4-pentanediol, and equilibration against 0.5 ml of reservoir solution, at 20°C, 3 days, X-ray diffraction structure determination and analysis at 1.65 A resolution, modeling by molecular replacement method using N-terminal (1-165 residues) and C-terminal (171-309 residues) domains of Ec-KPR structure, PDB ID 2OFP, as separated search models, respectively [Aikawa 2016b]
Cloning in Thermococcus kodakarensis: gene TK1968, DNA and amino acid sequence determination and analysis, sequence comparison, recombinant expression in Escherichia coli [Tomita 2013]; gene TK1968, recombinant coexpression of wild-type and mutant Tk-KPR enzyme dimers carrying a His6-tag and a Strep-tag on each monomer in Escherichia coli [Aikawa 2016a]; gene TK1968, sequence comparisons, recombinant expression of wild-type and mutant enzymes in Escherichia coli strain Rosetta2 (DE3) pLysS [Aikawa 2016b]
Purification in Thermococcus kodakarensis: recombinant enzyme from Escherichia coli by heat treatment, anion-exchange chromatography, and gel filtration [Tomita 2013]; recombinant wild-type and mutant Tk-KPR enzyme dimers carrying a His6-tag and a Strep-tag on each monomer from Escherichia coli by affinity chromatography [Aikawa 2016a]; recombinant wild-type and mutant enzymes from Escherichia coli strain Rosetta2 (DE3) pLysS by nickel affinity chromatography, avidin affinity chromatography, and dialysis [Aikawa 2016b]
Substrates and products in Stenotrophomonas maltophilia: ketopantoic acid + ? -> D-pantoic acid [Kataoka 1990]; 2-keto-3-hydroxyisovalerate + NADPH <=> ? + NADP+ [Shimizu 1988]; ketopantoic acid + NADPH <=> D-pantoic acid + NADP+ [Shimizu 1988]; high specificity, among a variety of carbonyl compounds only ketopantoic acid and 2-keto-3-hydroxyisovalerate can serve as substrate [Shimizu 1988]
Cofactors in Stenotrophomonas maltophilia: NADPH [Kataoka 1990, Frodyma 1998, Matak-Vinkovic 2001]; no activity with NADH [Shimizu 1988]; NADP+ [Shimizu 1988]; NADPH (specific) [Shimizu 1988]
Metals and ions in Stenotrophomonas maltophilia: Mg2+ independent [Shimizu 1988]
Inhibitors (-) in Stenotrophomonas maltophilia: Barbital (9.0% at 1 mM) [Shimizu 1988]; D-pantoic acid (noncompetitive with ketopantoic acid at saturation level of NADPH, noncompetitive with NADPH at unsaturation level of ketopantoic acid) [Shimizu 1988]; Diphenylhydantoin (22.6% at 1 mM) [Shimizu 1988]; iodoacetate (sulfhydryl reagents, slightly inhibitory) [Shimizu 1988]; NaAsO2 (carbonyl reagent) [Shimizu 1988]; NADP+ (competitive with NADPH at unsaturation level of ketopantoic acid) [Shimizu 1988]; p-chloromercuribenzoate (sulfhydryl reagents, slightly inhibitory) [Shimizu 1988]; phenylhydrazine (carbonyl reagent) [Shimizu 1988]; quercetin (12.0% at 0.1 mM) [Shimizu 1988]; Semicarbazide (carbonyl reagent) [Shimizu 1988]
KM in Stenotrophomonas maltophilia: 0.0318 mM for NADPH (pH 7.0) [Shimizu 1988]; 0.4 mM for ketopantoic acid (pH 7.0) [Shimizu 1988]; 8.55 mM for 2-Keto-3-hydroxyisovalerate [Shimizu 1988]; 52.1 mM for D-pantoic acid (pH 8.0) [Shimizu 1988]
Specific activity in Stenotrophomonas maltophilia: 633 µmol/min/mg (crystalline enzyme) [Shimizu 1988]; 669 µmol/min/mg [Shimizu 1988]
Subunits in Stenotrophomonas maltophilia: oligomer (3-5 * 30500 or 30000, SDS-PAGE) [Shimizu 1988, Matak-Vinkovic 2001]
Molecular weight in Stenotrophomonas maltophilia: 30500 Da (3-5 * 30500 or 30000, SDS-PAGE) [Shimizu 1988, Matak-Vinkovic 2001]; 87000 Da (+/-5000, sedimentation equilibrium method) [Shimizu 1988]; 115000 Da (+/-5000, gel filtration) [Shimizu 1988]; 140000-160000 Da (+/-5000, HPLC gel filtration) [Shimizu 1988]
pH optimum in Stenotrophomonas maltophilia: 6 (reduction of ketopantoic acid) [Shimizu 1988]; 8.5 (oxidation of D-pantoic acid) [Shimizu 1988]
Temperature optimum in Stenotrophomonas maltophilia: 37 °C (reduction of ketopantoic acid) [Shimizu 1988]
Temperature range in Stenotrophomonas maltophilia: 15-60 °C (15°C: about 70% of activity maximum, 60°C: about 85% of activity maximum) [Shimizu 1988]
pH stability in Stenotrophomonas maltophilia: 6-10 (30°C, 30 min) [Shimizu 1988]; 7 (stable below 60°C for 10 min) [Shimizu 1988]
Thermal stability in Stenotrophomonas maltophilia: 30 °C (30 min, pH 6-10) [Shimizu 1988]; 60 °C (10 min, stable below 60°C) [Shimizu 1988]; 70 °C (10 min, 70% loss of activity) [Shimizu 1988]
Storage in Stenotrophomonas maltophilia: 4°C, 0.01 M Tris/HCl buffer, pH 7.4, 0.1 mM DTT, 0.2 M NaCl, 6 months [Shimizu 1988]
Crystal structure in Stenotrophomonas maltophilia: fine needle, at about 40% ammonium sulfate saturation [Shimizu 1988]
Purification in Stenotrophomonas maltophilia: gel chromatography [Shimizu 1988]

Enzyme: EC 1.1.1.169: 2-dehydropantoate 2-reductase.
Class: Oxidoreductases > Acting on the CH-OH group of donors > With NAD+ or NADP+ as acceptor
Synonyms: 2-dehydropantoate 2-reductase, 2-ketopantoate reductase, 2-ketopantoic acid reductase, 2-oxopantoate reductase, conjugated polyketone reductase, CPR, ilvC, ketopantoate reductase, ketopantoic acid reductase, KPA reductase, KPR, More, PanE, panG, Tk-KPR, TK1968, TK1968 protein
BRENDA pathways: pantothenate biosynthesis
KEGG pathways: Biosynthesis of secondary metabolites; Pantothenate and CoA biosynthesis
MetaCyc pathways: phosphopantothenate biosynthesis I; phosphopantothenate biosynthesis III (archaea)
Protein in Escherichia coli: ATCC 9637 [Wilken 1975]; K12, mutant completely lacking ketopantoate reductase activity [Elischewski 1999]; BL21/lambdaDE3 [Frodyma 1998]; K12, expressed in BL21(DE3) [Zheng 2000a]; expressed in BL21(DE3) [Zheng 2000b]; panE (P0A9J4) (expressed in BL21(DE3)) [Matak-Vinkovic 2001]; gene panE [Zheng 2003, Ciulli 2005, Ciulli 2006]; panE (P0A9J4) (gene panE) [Lobley 2005, Ciulli 2007a, Ciulli 2007b]; panE (P0A9J4) [Headey 2008]; studied in [Zhang 2019]
Names used in Escherichia coli: ketopantoate reductase [Zheng 2003, Ciulli 2005, Lobley 2005, Ciulli 2006, Ciulli 2007a, Ciulli 2007b, Headey 2008]; KPR [Ciulli 2005, Lobley 2005, Ciulli 2006, Ciulli 2007a, Ciulli 2007b, Headey 2008]; KPR belongs to the 6-phosphogluconate dehydrogenase superfamily in the SCOP database [Ciulli 2007a]; PanE [Zhang 2019]
Protein in Thermococcus kodakarensis: TK1968 (Q5JGC2) (gene TK1968) [Tomita 2013]; TK1968 (Q5JGC2) [Aikawa 2016a, Aikawa 2016b]
Names used in Thermococcus kodakarensis: 2-dehydropantoate 2-reductase (UniProt) [Tomita 2013]; ketopantoate reductase [Tomita 2013, Aikawa 2016a, Aikawa 2016b]; KPR [Tomita 2013, Aikawa 2016a, Aikawa 2016b]; Tk-KPR [Tomita 2013, Aikawa 2016a, Aikawa 2016b]; TK1968 protein [Tomita 2013]; TK1968 [Aikawa 2016a, Aikawa 2016b]
Protein in Stenotrophomonas maltophilia: studied in [Kataoka 1990]; 845 [Shimizu 1988, Frodyma 1998, Matak-Vinkovic 2001]

References:
[Kataoka 1990] Kataoka, M.; Shimizu, S.; Yamada, H. Novel enzymic production of D-(-)-pantoyl lactone through the stereospecific reduction of ketopantoic acid (1990), Agric. Biol. Chem., 54, 177-182.
[Shimizu 1988] Shimizu, S.; Kataoka, M.; Ching-Ming Chung, M.; Yamada, H. Ketopantoic acid reductase of Pseudomonas maltophilia 845. Purification, characterization, and role in pantothenate biosynthesis (1988), J. Biol. Chem., 263, 12077-12084.
[Wilken 1975] Wilken, D.R.; King, H.L.; Dyar, R.E. Ketopantoic acid and ketopantoyl lactone reductases. Stereospecificity of transfer of hydrogen from reduced nicotinamide adenine dinucleotide phosphate (1975), J. Biol. Chem., 250, 2311-2314.
[Elischewski 1999] Elischewski, F.; Puhler, A.; Kalinowski, J. Pantothenate production in Escherichia coli K12 by enhanced expression of the panE gene encoding ketopantoate reductase (1999), J. Biotechnol., 75, 135-146.
[Frodyma 1998] Frodyma, M.E.; Downs, D. ApbA, the ketopantoate reductase enzyme of Salmonella typhimurium is required for the synthesis of thiamine via the alternative pyrimidine biosynthetic pathway (1998), J. Biol. Chem., 273, 5572-5576.
[Zheng 2000a] Zheng, R.; Blanchard, J.S. Kinetic and mechanistic analysis of the E. coli panE-encoded ketopantoate reductase (2000), Biochemistry, 39, 3708-3717.
[Zheng 2000b] Zheng, R.; Blanchard, J.S. Identification of active site residues in E. coli ketopantoate reductase by mutagenesis and chemical rescue (2000), Biochemistry, 39, 16244-16251.
[Matak-Vinkovic 2001] Matak-Vinkovic, D.; Vinkovic, M.; Saldanha, S.A.; Ashurst, J.L.; von Delft, F.; Inoue, T.; Miguel, R.N.; Smith, A.G.; Blundell, T.L.; Abell, C. Crystal structure of Escherichia coli ketopantoate reductase at 1.7 A resolution and insight into the enzyme mechanism (2001), Biochemistry, 40, 14493-14500.
[Zheng 2003] Zheng, R.; Blanchard, J.S. Substrate specificity and kinetic isotope effect analysis of the Eschericia coli ketopantoate reductase (2003), Biochemistry, 42, 11289-11296.
[Ciulli 2005] Ciulli, A.; Abell, C. Biophysical tools to monitor enzyme-ligand interactions of enzymes involved in vitamin biosynthesis (2005), Biochem. Soc. Trans., 33, 767-771.
[Lobley 2005] Lobley, C.M.; Ciulli, A.; Whitney, H.M.; Williams, G.; Smith, A.G.; Abell, C.; Blundell, T.L. The crystal structure of Escherichia coli ketopantoate reductase with NADP+ bound (2005), Biochemistry, 44, 8930-8939.
[Ciulli 2006] Ciulli, A.; Williams, G.; Smith, A.G.; Blundell, T.L.; Abell, C. Probing hot spots at protein-ligand binding sites: a fragment-based approach using biophysical methods (2006), J. Med. Chem., 49, 4992-5000.
[Ciulli 2007a] Ciulli, A.; Lobley, C.M.; Tuck, K.L.; Smith, A.G.; Blundell, T.L.; Abell, C. pH-tuneable binding of 2-phospho-ADP-ribose to ketopantoate reductase: a structural and calorimetric study (2007), Acta Crystallogr. Sect. D, 63, 171-178.
[Ciulli 2007b] Ciulli, A.; Chirgadze, D.Y.; Smith, A.G.; Blundell, T.L.; Abell, C.; J. Biol. Chem. 282, 8487-8497 (2007) Crystal structure of Escherichia coli ketopantoate reductase in a ternary complex with NADP+ and pantoate bound: substrate recognition, conformational change, and cooperativity
[Headey 2008] Headey, S.J.; Vom, A.; Simpson, J.S.; Scanlon, M.J. Backbone assignments of the 34 kDa ketopantoate reductase from E. coli (2008), Biomol. NMR Assign., 2, 93-96.
[Tomita 2013] Tomita, H.; Imanaka, T.; Atomi, H. Identification and characterization of an archaeal ketopantoate reductase and its involvement in regulation of coenzyme A biosynthesis (2013), Mol. Microbiol., 90, 307-321.
[Aikawa 2016a] Aikawa, Y.; Nishitani, Y.; Tomita, H.; Atomi, H.; Miki, K. Crystal structure of ketopantoate reductase from Thermococcus kodakarensis complexed with NADP(.) (2016), Acta crystallogr. Sect. F, 72, 369-375.
[Aikawa 2016b] Aikawa, Y.; Nishitani, Y.; Tomita, H.; Atomi, H.; Miki, K. Crystal structure of archaeal ketopantoate reductase complexed with coenzyme a and 2-oxopantoate provides structural insights into feedback regulation (2016), Proteins, 84, 374-382.
[Zhang 2019] Zhang, B.; Zhang, X.M.; Wang, W.; Liu, Z.Q.; Zheng, Y.G. Metabolic engineering of Escherichia coli for D-pantothenic acid production (2019), Food Chem., 294, 267-275 .